CREM: pathway-derived functional interactions
Reactome functional interaction network. Organism: Homo sapiens.

CREM acts on [activation] KCNIP3.
CREM acts on [expression control, same complex, shared input] FHL5.
CREM acts on [expression control] CCNA1, CCND1, ETV3, GPX4, ICAM1, IL2, IL5RA, LDHC, PCK1, PLAT, TBP, TH.
CREM inhibits (-) and is acted on by [activation, expression control, inhibition, shared input] FOS, JUN.
CREM inhibits (-) and is acted on by [activation, inhibition] CREB1, CREBBP, CRTC1, KMT2A, NPAS2, RBM4.
CREM is acted on by [activation, same complex, shared input] NFATC1, NFATC2, NFATC3.
CREM is acted on by [activation] BMAL1, CDK4, CLOCK, PRKAR1A, PRKAR2A, PRKAR2B, XPO1.
CREM is acted on by [expression control] EP300, RAD21.
CREM is functionally linked, without direction, to [same complex, shared input] KIF17.
CREM is functionally linked, without direction, to [same reaction] BHLHE40, CIPC, SIK1.